MNXR189219: Glucoronate dehydrogenase

Reaction: NADH + D-glucarate + 2 H(+) = D-glucuronate + NAD(+) + H2O
Mass and charge balanced.
Compounds:
- NADH (MNXM10; chebi:57945), C21H27N7O14P2, charge -2, SMILES NC(=O)C1=CN([C@@H]2O[C@H](COP(=O)([O-])OP(=O)([O-])OC[C@H]3O[C@@H](N4C=NC5=C4N=CN=C5N)[C@H](O)[C@@H]3O)[C@@H](O)[C@H]2O)C=CC1
- D-glucarate (MNXM1107695; chebi:30612), C6H8O8, charge -2, SMILES O=C([O-])[C@@H](O)[C@@H](O)[C@H](O)[C@@H](O)C(=O)[O-]
- H(+) (MNXM1; mnx:PROTON), H, charge 1, SMILES [H+]
- D-glucuronate (MNXM1105765; chebi:58720), C6H9O7, charge -1, SMILES O=C([O-])[C@H]1OC(O)[C@H](O)[C@@H](O)[C@@H]1O
- NAD(+) (MNXM8; chebi:57540), C21H26N7O14P2, charge -1, SMILES NC(=O)C1=CC=C[N+]([C@@H]2O[C@H](COP(=O)([O-])OP(=O)([O-])OC[C@H]3O[C@@H](N4C=NC5=C4N=CN=C5N)[C@H](O)[C@@H]3O)[C@@H](O)[C@H]2O)=C1
- H2O (WATER; mnx:WATER), H2O, charge 0, SMILES [H]O[H]
EC numbers: 1.1.1.203 (uronate dehydrogenase)

The same reaction in each source database:
- BiGG GLCURDH (Glucoronate dehydrogenase): D-Glucarate + 2 H+ + Nicotinamide adenine dinucleotide - reduced = D-Glucuronate + H2O H2O + Nicotinamide adenine dinucleotide
- KEGG R09447: D-Glucuronate + NAD+ + H2O <=> D-Glucarate + NADH + H+
- Rhea 36335: D-glucuronate + NAD(+) + H2O = D-glucarate + NADH + 2 H(+)
- ModelSEED rxn16284 (D-glucuronate:NAD+ 1-oxidoreductase; R09447): H2O + NAD + Glucuronate = NADH + 2 H+ + Glucarate
